Pereira2018 - Genome-scale metabolic model for Actinobacillus succinogenes 130Z (BioModels MODEL1804130001): genome-scale metabolic model of Actinobacillus succinogenes
The model, iBP722, was reconstructed based on the functional reannotation of the complete genome sequence of A. succinogenes 130Z and manual inspection of metabolic pathways, covering 1072 enzymatic reactions associated with 722 metabolic genes that involve 713 metabolites. The highly curated model was effective in capturing the growth of A. succinogenes on various carbon sources, as well as the SA production under various growth conditions with fair agreement between experimental and predicted data. Calculated flux distributions under different conditions show that a number of metabolic pathways are affected by the activity of some metabolic enzymes at key nodes in metabolism, including the transport mechanism of carbon sources and the ability to fix carbon dioxide.

The model has 1072 reactions, 947 metabolites and 723 genes. Metabolites by compartment: cytosol 712, extracellular space 125, periplasm 110.

Subsystems (reactions, genes):
- Reactions with no subsystem: 652, 535
- Transport reactions: 293, 207
- Exchange and demand reactions: 127, 0

Biomass reaction Biomass: 0.142 RNA + 0.40701 Glycogen + 0.035 PEPTIDO + 0.01235 Lps c + 0.088 PHOSPHOLIPID + 0.568 PROTEIN + 0.01 CAV + 0.044 DNA => BIOMASS